Chorismate biosynthesis in Shigella flexneri

Class: Metabolic intermediate biosynthesis

Sub-pathway: chorismate from D-erythrose 4-phosphate and phosphoenolpyruvate
Step 1 of 7: Phospho-2-dehydro-3-deoxyheptonate aldolase, Trp-sensitive, gene aroH (SF1526), UniProt P59736, EC 2.5.1.54
  D-erythrose 4-phosphate + phosphoenolpyruvate + H2O = 7-phospho-2-dehydro-3-deoxy-D-arabino-heptonate + phosphate [RHEA:14717]
  Location: Cytoplasm
Step 2 of 7: 3-dehydroquinate synthase, gene aroB (SF3407), UniProt Q83PX0, EC 4.2.3.4
  7-phospho-2-dehydro-3-deoxy-D-arabino-heptonate = 3-dehydroquinate + phosphate [RHEA:21968]
  Cofactors: NAD(+), Co(2+), Zn(2+)
  Location: Cytoplasm
  Function: Catalyzes the conversion of 3-deoxy-D-arabino-heptulosonate 7-phosphate (DAHP) to dehydroquinate (DHQ).
  Evidence for the pathway: by sequence model
Step 3 of 7: 3-dehydroquinate dehydratase, gene aroD (SF1723), UniProt Q83RA1, EC 4.2.1.10
  3-dehydroquinate = 3-dehydroshikimate + H2O [RHEA:21096]
  Evidence for the pathway: by sequence model
Step 4 of 7: Shikimate dehydrogenase (NADP(+)), gene aroE (SF3313), UniProt Q83PZ3, EC 1.1.1.25
  shikimate + NADP(+) = 3-dehydroshikimate + NADPH + H(+) [RHEA:17737]
  Function: Involved in the biosynthesis of the chorismate, which leads to the biosynthesis of aromatic amino acids. Catalyzes the reversible NADPH linked reduction of 3-dehydroshikimate (DHSA) to yield shikimate (SA).
  Evidence for the pathway: by sequence model
Step 4 of 7: Quinate/shikimate dehydrogenase, gene ydiB (SF1722), UniProt Q83RA2, EC 1.1.1.282
  L-quinate + NAD(+) = 3-dehydroquinate + NADH + H(+) [RHEA:22364]
  L-quinate + NADP(+) = 3-dehydroquinate + NADPH + H(+) [RHEA:18425]
  shikimate + NADP(+) = 3-dehydroshikimate + NADPH + H(+) [RHEA:17737]
  shikimate + NAD(+) = 3-dehydroshikimate + NADH + H(+) [RHEA:17741]
  Function: The actual biological function of YdiB remains unclear, nor is it known whether 3-dehydroshikimate or quinate represents the natural substrate. Catalyzes the reversible NAD-dependent reduction of both 3-dehydroshikimate (DHSA) and 3-dehydroquinate to yield shikimate (SA) and quinate, respectively. It can use both NAD or NADP for catalysis, however it has higher catalytic efficiency with NAD.
  Evidence for the pathway: by sequence model
Step 5 of 7: Shikimate kinase 1, gene aroK (SF3408), UniProt P0A6E0, EC 2.7.1.71
  shikimate + ATP = 3-phosphoshikimate + ADP + H(+) [RHEA:13121]
  Cofactors: Mg(2+)
  Location: Cytoplasm
  Function: Catalyzes the specific phosphorylation of the 3-hydroxyl group of shikimic acid using ATP as a cosubstrate.
  Evidence for the pathway: by sequence model
Step 5 of 7: Shikimate kinase 2, gene aroL (SF0324), UniProt Q83M66, EC 2.7.1.71
  shikimate + ATP = 3-phosphoshikimate + ADP + H(+) [RHEA:13121]
  Cofactors: Mg(2+)
  Location: Cytoplasm
  Function: Catalyzes the specific phosphorylation of the 3-hydroxyl group of shikimic acid using ATP as a cosubstrate.
  Evidence for the pathway: by sequence model
Step 6 of 7: 3-phosphoshikimate 1-carboxyvinyltransferase, gene aroA (SF0903), UniProt Q83RY8, EC 2.5.1.19
  3-phosphoshikimate + phosphoenolpyruvate => 5-O-(1-carboxyvinyl)-3-phosphoshikimate + phosphate [RHEA:21256]
  Location: Cytoplasm
  Function: Catalyzes the transfer of the enolpyruvyl moiety of phosphoenolpyruvate (PEP) to the 5-hydroxyl of shikimate-3-phosphate (S3P) to produce enolpyruvyl shikimate-3-phosphate and inorganic phosphate.
  Evidence for the pathway: by sequence model
Step 7 of 7: Chorismate synthase, gene aroC (SF2405), UniProt Q83QQ5, EC 4.2.3.5
  5-O-(1-carboxyvinyl)-3-phosphoshikimate = chorismate + phosphate [RHEA:21020]
  Cofactors: FMNH2
  Evidence for the pathway: by sequence model
